One subsystem of iMM1415, a genome-scale metabolic model of Mus musculus: 12 reactions and 10 genes.

- Dodecanoate (n-C12:0) + H+ + Nicotinamide adenine dinucleotide phosphate - reduced + O2 => H2O + Nicotinamide adenine dinucleotide phosphate + Omega hydroxy dodecanoate (n-C12:0) in the cytosol. Fatty acid omega-hydroxylase, encoded by Cyp4a10.
- H+ + Nicotinamide adenine dinucleotide phosphate - reduced + O2 + Tetradecanoate (n-C14:0) => H2O + Nicotinamide adenine dinucleotide phosphate + Omega hydroxy tetradecanoate (n-C14:0) in the cytosol. Fatty acid omega-hydroxylase, encoded by Cyp4a10.
- H+ + Hexadecanoate (n-C16:0) + Nicotinamide adenine dinucleotide phosphate - reduced + O2 => H2O + Nicotinamide adenine dinucleotide phosphate + Omega hydroxy hexadecanoate (n-C16:0) in the cytosol. Fatty acid omega-hydroxylase (EC 1.14.13.), encoded by Cyp4a10.
- Antipyrene c + H+ + Nicotinamide adenine dinucleotide phosphate - reduced + 0.5 O2 => Dmantipyrine c + Methanol + Nicotinamide adenine dinucleotide phosphate in the cytosol. Cytochrome P450 2C18, encoded by Cyp2c55.
- H+ + Nicotinamide adenine dinucleotide phosphate - reduced + O2 + Omeprazole c => 5homeprazole c + H2O + Nicotinamide adenine dinucleotide phosphate in the cytosol. Cytochrome P450 2C19, encoded by Cyp2c54.
- H+ + Nicotinamide adenine dinucleotide phosphate - reduced + O2 + Paclitaxel => H2O + Hydroxylated taxol + Nicotinamide adenine dinucleotide phosphate in the cytosol. Cytochrome P450 2C8, encoded by Cyp2c66 or Cyp2c66.
- Debrisoquine c + H+ + Nicotinamide adenine dinucleotide phosphate - reduced + O2 => 4hdebrisoquine c + H2O + Nicotinamide adenine dinucleotide phosphate in the cytosol. Cytochrome P450 2D6, encoded by Cyp2d22.
- 4-Nitrophenol + H+ + Nicotinamide adenine dinucleotide phosphate - reduced + O2 => 2,4 dihydroxy nitrophenol + H2O + Nicotinamide adenine dinucleotide phosphate in the cytosol. Cytochrome P450 2E1, encoded by Cyp2e1.
- H+ + Nicotinamide adenine dinucleotide phosphate - reduced + Naphthalene + O2 => H2O + Nicotinamide adenine dinucleotide phosphate + Naphthalene epoxide in the cytosol. Cytochrome P450 2F1, encoded by Cyp2f2.
- H+ + Nicotinamide adenine dinucleotide phosphate - reduced + Nifedipine c + O2 => H2O + Hnifedipine c + Nicotinamide adenine dinucleotide phosphate in the cytosol. Cytochrome P450 3A4, encoded by Cyp3a41b.
- Aflatoxin c + H+ + Nicotinamide adenine dinucleotide phosphate - reduced + O2 => 8,9 epxoy aflatoxin B1 + H2O + Nicotinamide adenine dinucleotide phosphate in the cytosol. Cytochrome P450 3A5, encoded by Cyp3a13.
- Ebastine c + H+ + Nicotinamide adenine dinucleotide phosphate - reduced + O2 => Hydroxylated ebastine + H2O + Nicotinamide adenine dinucleotide phosphate in the endoplasmic reticulum. Cytochrome p450 4F12/4F2, encoded by Cyp4f14.

Genes: Cyp4a10, Cyp2c55, Cyp2c54, Cyp2c66, Cyp2d22, Cyp2e1, Cyp2f2, Cyp3a41b, Cyp3a13, Cyp4f14

Subsystem: CYP Metabolism